Tolbutamide
Cricetulus griseus, Comparative Toxicogenomics Database, MeSH D014044

Interactions in context:
- CYP2C9 protein affects the hydroxylation of Tolbutamide (PMID 9004453)
- Diclofenac inhibits the reaction [CYP2C9 protein affects the hydroxylation of Tolbutamide] (PMID 9004453)
- Flurbiprofen inhibits the reaction [CYP2C9 protein affects the hydroxylation of Tolbutamide] (PMID 9004453)
- Ketoprofen inhibits the reaction [CYP2C9 protein affects the hydroxylation of Tolbutamide] (PMID 9004453)
- Phenylbutazone inhibits the reaction [CYP2C9 protein affects the hydroxylation of Tolbutamide] (PMID 9004453)
- Sulfaphenazole inhibits the reaction [CYP2C9 protein affects the hydroxylation of Tolbutamide] (PMID 9004453)
